A biochemical reaction

## Equation
Phosphatidylethanolamine + KDO2-lipid A <=> 1,2-Diacyl-sn-glycerol + PEtN-KDO2-lipid A

## Compounds
- Phosphatidylethanolamine (C00350, C7H12NO8PR2)
- 1,2-Diacyl-sn-glycerol (C00641, C5H6O5R2)
- KDO2-lipid A (C06026, C110H202N2O39P2)
- PEtN-KDO2-lipid A (C21173, C112H208N3O42P3)

## Substrate-product pairs
- Phosphatidylethanolamine / 1,2-Diacyl-sn-glycerol (RC00017)
- KDO2-lipid A / PEtN-KDO2-lipid A (RC00428)

## Pathways
- Lipopolysaccharide biosynthesis (map00540)

Name of this reaction: phosphatidylethanolamine:KDO2-lipid-A 7''-O-ethanolaminephosphotransferase
KEGG reaction R11204

## Enzymes
- Kdo2-lipid A phosphoethanolamine 7''-transferase (EC 2.7.8.42)

## Orthologs
- KDO II ethanolaminephosphotransferase (eptB, K12975): E. coli eptB

## Cross-references
- RHEA: 24701
